Relations of Homo sapiens CKMT2 in Recon X, through Pathway Commons
These relations were computed from reaction records, so a cited paper may support only one of the underlying steps.

CKMT2 controls consumption of N-phosphocreatinate(2-) [PMID 1917943, 2914937]; creatine [PMID 1917943, 2914937].
CKMT2 controls production of N-phosphocreatinate(2-) [PMID 1917943, 2324105, 2914937, 9152853, 9722522, 10674997 and 3 more]; creatine [PMID 1917943, 2914937].